Relations of Homo sapiens PRMT1 in PhosphoSitePlus, through Pathway Commons

PRMT1 has its phosphorylation controlled by CDK5 [PMID 16946300, 17360941, 18083107, 18180459, 20007894, 20090780 and 8 more].